Pathway figure: Model that illustrates a scenario for primary root growth recovery during osmotic stress
Paper: The Arabidopsis TETRATRICOPEPTIDE THIOREDOXIN-LIKE 1 Gene Is Involved in Anisotropic Root Growth during Osmotic Stress Adaptation. María Belén Cuadrado-Pedetti, et al. Genes (Basel). 2021 Feb;12(2):236. PMC7915054, F9

Caption: Model that illustrates a scenario for primary root growth recovery during osmotic stress. Osmotic stress is perceived in epidermal cells of EZ and integrates through TTL1 in the BR/auxin signaling pathway that regulates balanced root growth. TTL1 maintain cell wall integrity to sustain cell anisotropic expansion necessary to continuous primary root growth. EZ: Elongation Zone; PM: Proximal Meristem; QC: Quiescent Center; BR: brassinosteroid.
